Vitamin D
Rattus norvegicus, Comparative Toxicogenomics Database, MeSH D014807

Vitamin D deficiency results in decreased expression of protein:
- Nr4a2, Th (PMID 28365874)
- Cdh2 (PMID 26210580)
- Cyp24a1 (PMID 8410379)

Vitamin D deficiency results in increased expression of protein:
- Cyp27b1 (PMID 8410379)
- Vdr (PMID 9525346)

Vitamin D deficiency results in decreased expression of mRNA:
- Nr4a2, Th (PMID 28365874)

Vitamin D affects the activity of protein:
- Ckb (PMID 17029789)

Interactions in context:
- Vitamin D inhibits the reaction [Cytarabine results in increased activity of ACHE protein] (PMID 36419121)
- [Vitamin D co-treated with Magnesium] inhibits the reaction [Cadmium results in decreased expression of BMP4 protein] (PMID 38759447)
- Vitamin D analog promotes the reaction [Estradiol results in increased activity of CKB protein] (PMID 17029789)
- Vitamin D inhibits the reaction [Lithocholic Acid results in increased expression of CYP24A1 mRNA] (PMID 17535892)
- Vitamin D affects the reaction [nitrofen results in increased expression of FETUB mRNA] (PMID 33484710)
- Vitamin D affects the reaction [nitrofen results in increased expression of GC mRNA] (PMID 33484710)
- [Vitamin D co-treated with Magnesium] inhibits the reaction [Cadmium results in increased expression of GOT1 protein] (PMID 38759447)
- [Vitamin D co-treated with Magnesium] inhibits the reaction [Cadmium results in increased expression of GPT protein] (PMID 38759447)
- Vitamin D inhibits the reaction [Cadmium results in increased expression of GPT protein] (PMID 38759447)
- Vitamin D affects the reaction [nitrofen results in increased expression of HAMP mRNA] (PMID 33484710)
- [Losartan co-treated with Vitamin D] inhibits the reaction [Amiodarone results in decreased expression of IFNG protein] (PMID 34590760)
- Vitamin D inhibits the reaction [Amiodarone results in decreased expression of IFNG protein] (PMID 34590760)
- [Vitamin D co-treated with Losartan] inhibits the reaction [Amiodarone results in increased expression of IL4 protein] (PMID 34590760)
- Vitamin D inhibits the reaction [Amiodarone results in increased expression of IL4 protein] (PMID 34590760)
- [Losartan co-treated with Vitamin D] inhibits the reaction [Amiodarone results in increased expression of IL6 protein] (PMID 34590760)
- Vitamin D inhibits the reaction [Amiodarone results in increased expression of IL6 protein] (PMID 34590760)
- [Losartan co-treated with Vitamin D] inhibits the reaction [Amiodarone results in increased phosphorylation of JUN protein] (PMID 34590760)
- Vitamin D inhibits the reaction [Amiodarone results in increased phosphorylation of JUN protein] (PMID 34590760)
- [Losartan co-treated with Vitamin D] inhibits the reaction [Amiodarone results in increased phosphorylation of MAPK1 protein] (PMID 34590760)
- Vitamin D inhibits the reaction [Amiodarone results in increased phosphorylation of MAPK1 protein] (PMID 34590760)
- [Losartan co-treated with Vitamin D] inhibits the reaction [Amiodarone results in increased phosphorylation of MAPK14 protein] (PMID 34590760)
- Vitamin D inhibits the reaction [Amiodarone results in increased phosphorylation of MAPK14 protein] (PMID 34590760)
- [Losartan co-treated with Vitamin D] inhibits the reaction [Amiodarone results in increased phosphorylation of MAPK3 protein] (PMID 34590760)
- Vitamin D inhibits the reaction [Amiodarone results in increased phosphorylation of MAPK3 protein] (PMID 34590760)
- Vitamin D affects the reaction [nitrofen results in increased expression of S100A8 mRNA] (PMID 33484710)
- [Losartan co-treated with Vitamin D] inhibits the reaction [Amiodarone results in increased expression of TGFB1 protein] (PMID 34590760)
- Vitamin D inhibits the reaction [Amiodarone results in increased expression of TGFB1 protein] (PMID 34590760)
- [Losartan co-treated with Vitamin D] inhibits the reaction [Amiodarone results in increased expression of TNF protein] (PMID 34590760)
- [Magnesium co-treated with Vitamin D] inhibits the reaction [Cadmium results in increased expression of TNF protein] (PMID 38759447)
- Vitamin D inhibits the reaction [Amiodarone results in increased expression of TNF protein] (PMID 34590760)
- Vitamin D inhibits the reaction [Cadmium results in increased expression of TNF protein] (PMID 38759447)
- [Magnesium co-treated with Vitamin D] inhibits the reaction [Cadmium results in increased expression of TP53 mRNA] (PMID 38759447)
- Vitamin D inhibits the reaction [Cadmium results in increased expression of TP53 mRNA] (PMID 38759447)
- [Vitamin D co-treated with Magnesium] inhibits the reaction [Cadmium results in decreased expression of VEGFA protein] (PMID 38759447)

Effects on cell and tissue processes:
- Vitamin D deficiency affects behavior (PMID 25447469)
- Vitamin D deficiency results in decreased bone morphogenesis, in Bone and Bones (PMID 25080182)
- [Losartan co-treated with Vitamin D] inhibits the reaction [Amiodarone results in increased collagen fibril organization], in Lung (PMID 34590760)
- Vitamin D inhibits the reaction [Amiodarone results in increased collagen fibril organization], in Lung (PMID 34590760)
- [Magnesium co-treated with Vitamin D] inhibits the reaction [Cadmium results in increased inflammatory response], in Lung (PMID 38759447)
- Vitamin D inhibits the reaction [Cadmium results in increased inflammatory response], in Lung (PMID 38759447)
- [Vitamin D co-treated with Losartan] inhibits the reaction [Amiodarone results in increased leukocyte migration involved in inflammatory response], in Lung (PMID 34590760)
- Vitamin D inhibits the reaction [Amiodarone results in increased leukocyte migration involved in inflammatory response], in Lung (PMID 34590760)
- [Losartan co-treated with Vitamin D] inhibits the reaction [Amiodarone results in increased macrophage migration], in Lung (PMID 34590760)
- Vitamin D inhibits the reaction [Amiodarone results in increased macrophage migration], in Lung (PMID 34590760)
- Vitamin D inhibits the reaction [Cytarabine results in increased membrane lipid catabolic process], in Brain (PMID 36419121)
- Plant Extracts inhibits the reaction [[Sodium Fluoride affects metabolic process] which results in increased abundance of Vitamin D analog], in Serum (PMID 34089294)
- [Sodium Fluoride affects metabolic process] which results in increased abundance of Vitamin D analog, in Serum (PMID 34089294)
- Vitamin D deficiency affects metal ion homeostasis, in Bone and Bones (PMID 25080182)
- [Vitamin D deficiency affects metal ion homeostasis] which results in increased uptake of Strontium, in Bone and Bones (PMID 25080182)
- Vitamin D inhibits the reaction [Cytarabine results in increased negative regulation of mitochondrial membrane potential], in Brain (PMID 36419121)
- Vitamin D deficiency results in increased positive regulation of bone mineralization involved in bone maturation, in Femur Head (PMID 25080182)
- Vitamin D deficiency results in increased positive regulation of response to drug, in Nervous System (PMID 24776491)
- [Vitamin D deficiency results in increased positive regulation of response to drug] which results in increased susceptibility to Dronabinol, in Nervous System (PMID 24776491)
- Vitamin D deficiency promotes the reaction [Dronabinol results in increased prepulse inhibition], in Nervous System (PMID 24776491)
- Vitamin D inhibits the reaction [Cytarabine results in increased reactive oxygen species biosynthetic process], in Brain (PMID 36419121)
- [Magnesium co-treated with Vitamin D] inhibits the reaction [Cadmium results in increased secretion by tissue], in Lung, Mucous Membrane (PMID 38759447)
- Vitamin D inhibits the reaction [Cadmium results in increased secretion by tissue], in Lung, Mucous Membrane (PMID 38759447)
- [Glyphosate results in increased vitamin D metabolic process] which results in decreased abundance of Vitamin D, in Plasma (PMID 32145347)
